Regulon: NrdR regulon
Species: Thauera sp. MZ1T
Database: RegPrecise 3
Biological process: Deoxyribonucleotide biosynthesis
Effector: Deoxyribonucleotides
Regulator family: NrdR
Regulator locus tag: Tmz1t_1550
Regulog: NrdR - Various betaproteobacteria
Regulator type: Transcription factor
Regulation mode: repressor
Size: 1 genes in 1 operons
Method: comparative genomics reconstruction; positions are relative to the first gene's start codon

Regulated operons:
- nrdJa. Site: CTACTACATGTAGTGC at -149 (score 4.9). Genes: nrdJa (Tmz1t_1360): Ribonucleotide reductase of class II (coenzyme B12-dependent) (EC 1.17.4.1).
